solute carrier family 12 (potassium/chloride transporters), member 9
KEGG ortholog K14429
Symbol: SLC12A9, CCC6

[Functional classification]
  KEGG Orthology (KO) > Brite Hierarchies > Protein families: signaling and cellular processes > Transporters
  Transporters > Solute carrier family (SLC) > SLC12: Electroneutral cation-coupled Cl cotransporter

[Genes in model organisms]
  Homo sapiens (human): SLC12A9
  Mus musculus (house mouse): Slc12a9
  Drosophila melanogaster (fruit fly): CG10413
  Caenorhabditis elegans (nematode): T04B8.5
  Saccharomyces cerevisiae (budding yeast): VHC1
  Rattus norvegicus (rat): Slc12a9
  Danio rerio (zebrafish): slc12a9
  Schizosaccharomyces pombe (fission yeast): vhc1

[Cross-references]
  GO: 0015377
  TC: 2.A.30.1.6

[References]
  Hebert SC et al. Molecular physiology of cation-coupled Cl- cotransport: the SLC12 family. Pflugers Arch 447:580-93 (2004) doi:10.1007/s00424-003-1066-3
